Pathway: D-glucarate degradation
Organism: Azospirillum brasilense

Class: Carbohydrate acid metabolism

Member: Alpha-ketoglutaric semialdehyde dehydrogenase 2, UniProt Q08IC0, EC 1.2.1.26
  2,5-dioxopentanoate + NADP(+) + H2O = 2-oxoglutarate + NADPH + 2 H(+) [RHEA:11296] PMID:17202142
  2,5-dioxopentanoate + NAD(+) + H2O = 2-oxoglutarate + NADH + 2 H(+) [RHEA:47152] PMID:17202142
  Function: Catalyzes the NAD(P)(+)-dependent oxidation of alpha-ketoglutaric semialdehyde (alphaKGSA) to alpha-ketoglutarate. Involved in D-glucarate/D-galactarate metabolism. Prefers NAD(+) to NADP(+) as a cosubstrate.
  Evidence for the pathway: curator inference (PMID:17202142)
